Organism: Bordetella parapertussis (strain 12822 / ATCC BAA-587 / NCTC 13253)

Member: Anhydro-N-acetylmuramic acid kinase, gene anmK (BPP3879), UniProt Q7W3Z6, EC 2.7.1.170
  1,6-anhydro-N-acetyl-beta-muramate + ATP + H2O = N-acetyl-D-muramate 6-phosphate + ADP + H(+) [RHEA:24952]
  Evidence for the pathway: by sequence model

Pathway: 1,6-anhydro-N-acetylmuramate degradation (amino-sugar metabolism) in Bordetella parapertussis (strain 12822 / ATCC BAA-587 / NCTC 13253).
